A lipid-related gene of Mus musculus (LIPID MAPS Proteome Database).

GO function: phosphotransferase activity, for other substituted phosphate groups (TAS)
GO process: GPI anchor biosynthetic process (IEA)
GO component: endoplasmic reticulum membrane (IEA)
Domains: Alkaline phosphatase-like, alpha/beta/alpha; Alkaline-phosphatase-like, core domain; GPI ethanolamine phosphate transferase 1; GPI ethanolamine phosphate transferase 1, C-terminal; Type I phosphodiesterase/nucleotide pyrophosphatase/phosphate transferase

The entry described above is Pign, phosphatidylinositol glycan anchor biosynthesis, class N (Mus musculus).